Organism: Homo sapiens

Regulation collected from pathway and interaction resources:
1. IL36A (Interleukin-36 alpha) acts on [this gene product] [CellTalkDB, UniProt; PMID 29180446]
2. IL36B (Interleukin-36 beta) acts on [this gene product] [CellTalkDB, UniProt; PMID 25673295]
3. IL36G (Interleukin-36 gamma) acts on [this gene product] [CellTalkDB, UniProt; PMID 25673295]
4. Binding partners, no direction known: MCM6 [HPRD, SPIKE; PMID 16189514]; SKIL [HPRD, SPIKE; PMID 15231748]; SSBP2 [HINT, HPRD, SPIKE; PMID 33961781, 16189514]; SSBP3 [HuRI, IntAct; PMID 25416956, 32296183]; SSBP4 [HPRD, HuRI, IntAct, SPIKE; PMID 16189514, 32296183]

Intercellular roles and location: extracellular, intracellular, ligand, ligand regulator, secreted

Target: IL36RN
Identifier: Q9UBH0
Protein name: Interleukin-36 receptor antagonist protein